EC 2.4.1.270: mannosylglucosyl-3-phosphoglycerate synthase (BRENDA)
MetaCyc pathways: mannosylglucosylglycerate biosynthesis I

Protein in Rhodopirellula baltica: RB5546 (Q7URP0) [Cunha 2013]
Substrates and products in Rhodopirellula baltica: ADP-mannose + 2-O-(alpha-D-glucopyranosyl)-3-phospho-D-glycerate -> ADP + 2-(2-O-(alpha-D-mannopyranosyl)-alpha-D-glucopyranosyl)-3-phospho-D-glycerate [Cunha 2013]; GDP-mannose + 2-O-(alpha-D-glucopyranosyl)-3-phospho-D-glycerate -> GDP + 2-(2-O-(alpha-D-mannopyranosyl)-alpha-D-glucopyranosyl)-3-phospho-D-glycerate [Cunha 2013]; enzyme is non-specific for the mannosyl-donor, using GDP-mannose, UDP-mannose and ADP-mannose as substrates with decreasing affinity. From the tested substrates only 2-(O-alpha-D-glucopyranosyl)-3-phospho-D-glycerate is used as mannosyl-acceptor. The enzyme is a configuration retaining sugar transferase [Cunha 2013]; UDP-mannose + 2-O-(alpha-D-glucopyranosyl)-3-phospho-D-glycerate -> UDP + 2-(2-O-(alpha-D-mannopyranosyl)-alpha-D-glucopyranosyl)-3-phospho-D-glycerate [Cunha 2013]
Metals and ions in Rhodopirellula baltica: Ca2+ (at 10 mM, high stimulation) [Cunha 2013]; Co2+ (at 1 mM, high stimulation) [Cunha 2013]; Mn2+ (maximum activtiy in presence of 1 mM Mn2+) [Cunha 2013]
Inhibitors (-) in Rhodopirellula baltica: EDTA (5 mM, 47% residual activity) [Cunha 2013]
KM in Rhodopirellula baltica: 0.28 mM for GDP-mannose (pH 7.5, 40°C) [Cunha 2013]; 0.41 mM for 2-O-(alpha-D-glucopyranosyl)-3-phospho-D-glycerate (pH 7.5, 25°C) [Cunha 2013]
Specific activity in Rhodopirellula baltica: 1.57 µmol/min/mg (substrate ADP-mannose, pH 7.5, 25°C) [Cunha 2013]; 1.72 µmol/min/mg (substrate UDP-mannose, pH 7.5, 25°C) [Cunha 2013]; 3.1 µmol/min/mg (substrate GDP-mannose, pH 7.5, 25°C) [Cunha 2013]
Subunits in Rhodopirellula baltica: dimer (2 * 59700, calculated) [Cunha 2013]
Molecular weight in Rhodopirellula baltica: 59700 Da (2 * 59700, calculated) [Cunha 2013]; 121900 Da (gel filtration) [Cunha 2013]
pH optimum in Rhodopirellula baltica: 7.5 [Cunha 2013]
Temperature optimum in Rhodopirellula baltica: 40 °C [Cunha 2013]
Temperature range in Rhodopirellula baltica: 25 °C (40% of maximum activity) [Cunha 2013]; 90 °C (18% of maximum activity) [Cunha 2013]
pI in Rhodopirellula baltica: 5.5 (calculated) [Cunha 2013]
Thermal stability in Rhodopirellula baltica: 25 °C (half-life 38.5 h) [Cunha 2013]; 40 °C (half-life 52.8 min) [Cunha 2013]
Cloning in Rhodopirellula baltica: expression in Escherichia coli [Cunha 2013]
Names used in Rhodopirellula baltica: MggA [Cunha 2013]; RB5546 [Cunha 2013]

Protein in Petrotoga mobilis: mggA (A9BHJ0) [Fernandes 2010]
Natural substrates and products in Petrotoga mobilis: GDP-mannose + 2-O-(alpha-D-glucopyranosyl)-3-phospho-D-glycerate -> GDP + 2-(2-O-(alpha-D-mannopyranosyl)-alpha-D-glucopyranosyl)-3-phospho-D-glycerate (the enzyme is involved in the phosphorylating pathway for synthesis of the solute mannosylglucosylglycerate. In Petrotoga mobilis two alternative pathways for the synthesis of the rare solute mannosylglucosylglycerate are proposed. The first one is a a phosphorylating pathway (with a phosphorylated intermediate) from 3-phosphoglycerate and UDP-glucose to the final solute. The second nonphosphorylating pathway (no phosphorylated intermediates) could represent an alternative route for the synthesis of mannosylglucosylglycerate in Petrotoga mobilis that could lead to the direct conversion of glucosylglycerate and GDP-mannose to mannosylglucosylglycerate. Pathway multiplicity likely reflects a crucial role for mannosylglucosylglycerate in the physiology of Petrotoga mobilis mobilis during stress adaptation) [Fernandes 2010]
Substrates and products in Petrotoga mobilis: GDP-mannose + 2-O-(alpha-D-glucopyranosyl)-3-phospho-D-glycerate -> GDP + 2-(2-O-(alpha-D-mannopyranosyl)-alpha-D-glucopyranosyl)-3-phospho-D-glycerate (no activity with UDP-mannose or mannose-1-phosphate as sugar donors, and 3-phospho-D-glycerate, 2-alpha-D-glucosylglycerate, and glucosyl-3-phosphoglycerate as the sugar acceptors) [Fernandes 2010]
Metals and ions in Petrotoga mobilis: Ca2+ (not strictly dependent on divalent cations, but the presence of 1 mM Mn2+, Ca2+, Mg2+, or Co2+ stimulates its activity in this order of efficiency) [Fernandes 2010]; Co2+ (not strictly dependent on divalent cations, but the presence of 1 mM Mn2+, Ca2+, Mg2+, or Co2+ stimulates its activity in this order of efficiency) [Fernandes 2010]; Mg2+ (not strictly dependent on divalent cations, but the presence of 1 mM Mn2+, Ca2+, Mg2+, or Co2+ stimulates its activity in this order of efficiency) [Fernandes 2010]; Mn2+ (not strictly dependent on divalent cations, but the presence of 1 mM Mn2+, Ca2+, Mg2+, or Co2+ stimulates its activity in this order of efficiency) [Fernandes 2010]
Inhibitors (-) in Petrotoga mobilis: EDTA (in the presence of 0.1, 2.0, or 5.0 mM EDTA, the enzyme retaines 85, 30, and 23% of its maximal activity, respectively) [Fernandes 2010]
KM in Petrotoga mobilis: 0.8 mM for 2-O-(alpha-D-glucopyranosyl)-3-phospho-D-glycerate (pH 8.5, 60°C) [Fernandes 2010]; 1 mM for GDP-mannose (pH 8.5, 60°C) [Fernandes 2010]
Subunits in Petrotoga mobilis: monomer (1 * 59000, SDS-PAGE) [Fernandes 2010]
Molecular weight in Petrotoga mobilis: 51000 Da (gel filtration) [Fernandes 2010]; 59000 Da (1 * 59000, SDS-PAGE) [Fernandes 2010]
pH optimum in Petrotoga mobilis: 9 [Fernandes 2010]
pH range in Petrotoga mobilis: 6-10 (pH 6.0: about 50% of maximal activity, pH 10.0: about 75% of maximal activity) [Fernandes 2010]
Temperature optimum in Petrotoga mobilis: 90 °C [Fernandes 2010]
Temperature range in Petrotoga mobilis: 60-95 °C (60°C: about 50% of maximal activity, 95°C: about 70% of maximal activity) [Fernandes 2010]
Thermal stability in Petrotoga mobilis: 60 °C (half-life: 99 min) [Fernandes 2010]
Cloning in Petrotoga mobilis: expression in Escherichia coli [Fernandes 2010]
Purification in Petrotoga mobilis: recombinant enzyme [Fernandes 2010]
Names used in Petrotoga mobilis: MggA [Fernandes 2010]

Protein in Rhodopirellula baltica DSM 10527: RB5546 (Q7URP0) [Cunha 2013]
Substrates and products in Rhodopirellula baltica DSM 10527: ADP-mannose + 2-O-(alpha-D-glucopyranosyl)-3-phospho-D-glycerate -> ADP + 2-(2-O-(alpha-D-mannopyranosyl)-alpha-D-glucopyranosyl)-3-phospho-D-glycerate [Cunha 2013]; GDP-mannose + 2-O-(alpha-D-glucopyranosyl)-3-phospho-D-glycerate -> GDP + 2-(2-O-(alpha-D-mannopyranosyl)-alpha-D-glucopyranosyl)-3-phospho-D-glycerate [Cunha 2013]; enzyme is non-specific for the mannosyl-donor, using GDP-mannose, UDP-mannose and ADP-mannose as substrates with decreasing affinity. From the tested substrates only 2-(O-alpha-D-glucopyranosyl)-3-phospho-D-glycerate is used as mannosyl-acceptor. The enzyme is a configuration retaining sugar transferase [Cunha 2013]; UDP-mannose + 2-O-(alpha-D-glucopyranosyl)-3-phospho-D-glycerate -> UDP + 2-(2-O-(alpha-D-mannopyranosyl)-alpha-D-glucopyranosyl)-3-phospho-D-glycerate [Cunha 2013]

References:
[Fernandes 2010] Fernandes, C.; Mendes, V.; Costa, J.; Empadinhas, N.; Jorge, C.; Lamosa, P.; Santos, H.; da Costa, M.S. Two alternative pathways for the synthesis of the rare compatible solute mannosylglucosylglycerate in Petrotoga mobilis (2010), J. Bacteriol., 192, 1624-1633.
[Cunha 2013] Cunha, S.; dAvo, A.F.; Mingote, A.; Lamosa, P.; da Costa, M.S.; Costa, J. Mannosylglucosylglycerate biosynthesis in the deep-branching phylum Planctomycetes: characterization of the uncommon enzymes from Rhodopirellula baltica (2013), Sci. Rep., 3, 2378.